A glycan

[Properties]
  Mass: 2027.8 (Asn)
  Composition: (GlcNAc)2 (Man)10 (Asn)1

Name of this glycan: (GlcNAc)2 (Man)10 (Asn)1
KEGG glycan G11919

[Cross-references]
  CCSD
  GlyTouCan: G86191DF
  JCGGDB: JCGG-STR000050
